Category: Noradrenaline
Organism: Homo sapiens
Source: CellChatDB, pathway

Members (9):
ADRA1A, ADRA1B, ADRA1D, ADRA2A, ADRA2B, ADRA2C, ADRB1, ADRB2, ADRB3